LINC03043 (Homo sapiens): relations recorded in Comparative Toxicogenomics Database

LINC03043 is affected by 4,4'-sulfonyldiphenol [PMID 31601247].